Pathway figure: CircRNAs as EMT oncogenes/suppressors in GC metastasis and progression
Paper: The role of circular RNAs in gastric Cancer: Focusing on autophagy, EMT, and their crosstalk. Seyedeh Zahra Bakhti, et al. Biochem Biophys Rep. 2025 Sep;43(NA). PMC12328788, F3
Candidate Homo sapiens genes, from OCR of the figure and alias matching: ZEB2, SIRT1, IRS2, SIX1, TJP1, ZEB1, IGF2BP3, CD44, CDH1, CDH2, ATG7, MIR1252, PAK3, GC, PHLPP2, APC, WNT2, RUNX3, MIR558, PTEN, MIR5572, CPT1A, MT3

Caption: The role of circRNAs as EMT oncogenes/suppressors in GC metastasis and progression. Dashed lines typically indicate a “possible” or “predicted” pathway or component
